In PI3K-Akt signaling pathway (KEGG ID: hsa04151), various PKs and PPCPs are involved in translating the extracellular stimuli into phosphorylation signals and propagating these signals into downstream pathways
GPS-PBS: A Deep Learning Framework to Predict Phosphorylation Sites that Specifically Interact with Phosphoprotein-Binding Domains. Yaping Guo, et al. Cells. 2020 May;9(5):1266. PMC7290655, F6

Possible Homo sapiens genes, matched automatically to the figure's text: EGFR, INSR, FGFR1, PIK3R1, IRS1, SHC1, GRB2, AKT1, RAF1, GSK3B, CDKN1B, TBC1D4, BAD, TSC2, YWHAZ, SFN, YWHAB, YWHAG, YWHAE, YWHAH
